SynGO synapse annotation of Ptpra
GO-CAM causal activity model. Organism: Mus musculus.
Rationale: PTPRA was present in TX-100-insoluble crude synaptosomal fraction. 26/01/2018 Pim - Based on the known transmembrane topology of the protein, the "integral component of ... membrane" term was chosen.. Experimental description: Materials and methods Preparation of crude synaptosomal P2 fraction Frozen whole mouse brains were homogenized.

Annotated activities:
1. activity of Ptpra [PMID 16899073]
   occurs in: synaptic membrane (part of brain) [PMID 16899073]

Gene products: Ptpra